Pathway figure: Hippo pathway and TGFB signaling synergistically orchestrate adipocyte plasticity and AT fibrosis
Paper: The Hippo pathway links adipocyte plasticity to adipose tissue fibrosis. Hongyu Shen, et al. Nat Commun. 2022;13:6030. PMC9562301, F8

Caption: In genetic model, Lats1/2-knockout adipocytes can dedifferentiate into DPP4+ progenitors and convert to DPP4− myofibroblasts. Loss of Lats1/2 activates YAP/TAZ that in turn enhance SMAD2 stability through inhibiting its ubiquitination. In the presence of CCL2 and CCL7, monocyte-derived macrophages are recruited to scWAT to produce TGFβ, which activates SMAD2 in dedifferentiated adipocytes to form a complex with YAP/TAZ. The complex translocates into the nucleus to induce transcription of inflammatory and fibrotic genes. In obesity model, the Hippo pathway is inhibited while TGFβ signaling is activated, which impairs adipocyte identity and promotes AT fibrosis. Moreover, CCL2/7 and macrophage form a feedforward loop to amplify inflammatory responses and accelerate AT fibrosis. Together, Hippo pathway inactivation is coupled with TGFβ stimulation to promote AT fibrosis.
